2-acetyltributylcitrate
Canis lupus familiaris, Comparative Toxicogenomics Database, MeSH C014953

2-acetyltributylcitrate results in increased activity of protein:
- NR1I2 (PMID 21742782)
